Data on one enzyme class from the literature (BRENDA) (part 3 of 7)

Chow, J.Y.; Xue, B.; Lee, K.H.; Tung, A.; Wu, L.; Robinson, R.C.; Yew, W.S. Directed evolution of a thermostable quorum-quenching lactonase from the amidohydrolase superfamily (2010), J. Biol. Chem., 285, 40911-40920.
Organisms: Geobacillus kaustophilus
kcat: 0.0031 s-1 for paraoxon (wild type enzyme, in 2.5 mM Bicine buffer, pH 8.3, at 37°C); 0.009 s-1 for N-butyryl-L-homoserine lactone (pH 8.3, 37°C, recombinant mutant E101G/R230C); 0.009 s-1 for N-butyryl-L-homoserine lactone (kcat below 0.009 s-1, mutant enzyme E101G/R230C, in 2.5 mM Bicine buffer, pH 8.3, at 37°C); 0.011 s-1 for N-butyryl-L-homoserine lactone (kcat below 0.011 s-1, mutant enzyme E101N/R230I, in 2.5 mM Bicine buffer, pH 8.3, at 37°C); 0.17 s-1 for N-hexanoyl-L-homoserine lactone (pH 8.3, 37°C, recombinant wild-type enzyme); 0.17 s-1 for N-hexanoyl-L-homoserine lactone (wild type enzyme, in 2.5 mM Bicine buffer, pH 8.3, at 37°C); 0.2 s-1 for N-hexanoyl-L-homoserine lactone (pH 8.3, 37°C, recombinant mutant E101G/R230C); 0.2 s-1 for N-hexanoyl-L-homoserine lactone (mutant enzyme E101G/R230C, in 2.5 mM Bicine buffer, pH 8.3, at 37°C); 0.25 s-1 for N-hexanoyl-L-homoserine lactone (pH 8.3, 37°C, recombinant mutant E101N/R230I); 0.25 s-1 for N-hexanoyl-L-homoserine lactone (mutant enzyme E101N/R230I, in 2.5 mM Bicine buffer, pH 8.3, at 37°C); 0.29 s-1 for N-3-oxo-octanoyl-L-homoserine lactone (pH 8.3, 37°C, recombinant wild-type enzyme); 0.29 s-1 for N-(3-oxooctanoyl)-L-homoserine lactone (wild type enzyme, in 2.5 mM Bicine buffer, pH 8.3, at 37°C); 0.3 s-1 for N-octanoyl-L-homoserine lactone (pH 8.3, 37°C, recombinant mutant E101G/R230C); 0.3 s-1 for N-octanoyl-L-homoserine lactone (mutant enzyme E101G/R230C, in 2.5 mM Bicine buffer, pH 8.3, at 37°C); 0.4 s-1 for N-3-oxo-hexanoyl-L-homoserine lactone (pH 8.3, 37°C, recombinant mutant E101N/R230I); 0.4 s-1 for N-(3-oxooctanoyl)-L-homoserine lactone (mutant enzyme E101N/R230, in 2.5 mM Bicine buffer, pH 8.3, at 37°C); 0.4 s-1 for N-(3-oxohexanoyl)-L-homoserine lactone (mutant enzyme E101N/R230I, in 2.5 mM Bicine buffer, pH 8.3, at 37°C); 0.43 s-1 for N-decanoyl-L-homoserine lactone (pH 8.3, 37°C, recombinant mutant E101G/R230C); 0.43 s-1 for N-decanoyl-L-homoserine lactone (mutant enzyme E101G/R230C, in 2.5 mM Bicine buffer, pH 8.3, at 37°C); 0.52 s-1 for N-octanoyl-L-homoserine lactone (pH 8.3, 37°C, recombinant wild-type enzyme); 0.52 s-1 for N-octanoyl-L-homoserine lactone (wild type enzyme, in 2.5 mM Bicine buffer, pH 8.3, at 37°C); 0.91 s-1 for N-3-oxo-hexanoyl-L-homoserine lactone (pH 8.3, 37°C, recombinant mutant E101G/R230C); 0.91 s-1 for N-(3-oxohexanoyl)-L-homoserine lactone (mutant enzyme E101G/R230C, in 2.5 mM Bicine buffer, pH 8.3, at 37°C); 1.1 s-1 for N-3-oxo-octanoyl-L-homoserine lactone (pH 8.3, 37°C, recombinant mutant E101G/R230C); 1.1 s-1 for N-(3-oxooctanoyl)-L-homoserine lactone (mutant enzyme E101G/R230C, in 2.5 mM Bicine buffer, pH 8.3, at 37°C); 1.4 s-1 for N-octanoyl-L-homoserine lactone (pH 8.3, 37°C, recombinant mutant E101N/R230I); 1.4 s-1 for N-octanoyl-L-homoserine lactone (mutant enzyme E101N/R230I, in 2.5 mM Bicine buffer, pH 8.3, at 37°C); 1.6 s-1 for delta-nonalactone (pH 8.3, 37°C, recombinant mutant E101N/R230I); 1.6 s-1 for delta-nonalactone (mutant enzyme E101N/R230I, in 2.5 mM Bicine buffer, pH 8.3, at 37°C); 1.7 s-1 for N-decanoyl-L-homoserine lactone (pH 8.3, 37°C, recombinant mutant E101N/R230I); 1.7 s-1 for N-decanoyl-L-homoserine lactone (mutant enzyme E101N/R230I, in 2.5 mM Bicine buffer, pH 8.3, at 37°C); 1.8 s-1 for N-3-oxo-octanoyl-L-homoserine lactone (pH 8.3, 37°C, recombinant mutant E101N/R230I); 1.8 s-1 for N-(3-oxohexanoyl)-L-homoserine lactone (mutant enzyme E101N/R230, in 2.5 mM Bicine buffer, pH 8.3, at 37°C); 1.8 s-1 for N-(3-oxooctanoyl)-L-homoserine lactone (mutant enzyme E101N/R230I, in 2.5 mM Bicine buffer, pH 8.3, at 37°C); 2 s-1 for N-3-oxo-dodecanoyl-L-homoserine lactone (pH 8.3, 37°C, recombinant mutant E101G/R230C); 2 s-1 for gamma-nonalactone (pH 8.3, 37°C, recombinant mutant E101N/R230I); 2 s-1 for N-(3-oxododecanoyl)-L-homoserine lactone (mutant enzyme E101G/R230C, in 2.5 mM Bicine buffer, pH 8.3, at 37°C); 2 s-1 for gamma-nonalactone (mutant enzyme E101N/R230I, in 2.5 mM Bicine buffer, pH 8.3, at 37°C)
kcat: 2.9 s-1 for gamma-nonalactone (pH 8.3, 37°C, recombinant wild-type enzyme); 2.9 s-1 for gamma-nonalactone (wild type enzyme, in 2.5 mM Bicine buffer, pH 8.3, at 37°C); 6.9 s-1 for N-3-oxo-dodecanoyl-L-homoserine lactone (pH 8.3, 37°C, recombinant mutant E101N/R230I); 6.9 s-1 for N-(3-oxododecanoyl)-L-homoserine lactone (mutant enzyme E101N/R230I, in 2.5 mM Bicine buffer, pH 8.3, at 37°C); 22 s-1 for gamma-nonalactone (mutant enzyme E101G/R230C, in 2.5 mM Bicine buffer, pH 8.3, at 37°C); 29 s-1 for delta-nonalactone (pH 8.3, 37°C, recombinant wild-type enzyme); 29 s-1 for delta-nonalactone (wild type enzyme, in 2.5 mM Bicine buffer, pH 8.3, at 37°C)
kcat/KM: 0.0045 mM-1 s-1 for N-3-oxo-hexanoyl-L-homoserine lactone (pH 8.3, 37°C, recombinant wild-type enzyme); 0.0045 mM-1 s-1 for paraoxon (wild type enzyme, in 2.5 mM Bicine buffer, pH 8.3, at 37°C); 0.0045 mM-1 s-1 for N-(3-oxohexanoyl)-L-homoserine lactone (wild type enzyme, in 2.5 mM Bicine buffer, pH 8.3, at 37°C); 0.017 mM-1 s-1 for N-(3-oxohexanoyl)-L-homoserine lactone (mutant enzyme E101V/R230T, in 2.5 mM Bicine buffer, pH 8.3, at 37°C); 0.021 mM-1 s-1 for N-(3-oxooctanoyl)-L-homoserine lactone (mutant enzyme E101K/R230P, in 2.5 mM Bicine buffer, pH 8.3, at 37°C); 0.035 mM-1 s-1 for N-3-oxo-hexanoyl-L-homoserine lactone (pH 8.3, 37°C, recombinant mutant E101G/R230C); 0.035 mM-1 s-1 for N-(3-oxohexanoyl)-L-homoserine lactone (mutant enzyme E101G/R230C, in 2.5 mM Bicine buffer, pH 8.3, at 37°C); 0.045 mM-1 s-1 for N-3-oxo-hexanoyl-L-homoserine lactone (pH 8.3, 37°C, recombinant mutant E101N/R230I); 0.045 mM-1 s-1 for N-(3-oxohexanoyl)-L-homoserine lactone (mutant enzyme E101N/R230, in 2.5 mM Bicine buffer, pH 8.3, at 37°C); 0.045 mM-1 s-1 for N-(3-oxohexanoyl)-L-homoserine lactone (mutant enzyme E101N/R230I, in 2.5 mM Bicine buffer, pH 8.3, at 37°C); 0.05 mM-1 s-1 for N-3-oxo-octanoyl-L-homoserine lactone (pH 8.3, 37°C, recombinant wild-type enzyme); 0.05 mM-1 s-1 for N-(3-oxooctanoyl)-L-homoserine lactone (wild type enzyme, in 2.5 mM Bicine buffer, pH 8.3, at 37°C); 0.066 mM-1 s-1 for N-hexanoyl-L-homoserine lactone (pH 8.3, 37°C, recombinant wild-type enzyme); 0.066 mM-1 s-1 for N-hexanoyl-L-homoserine lactone (wild type enzyme, in 2.5 mM Bicine buffer, pH 8.3, at 37°C); 0.068 mM-1 s-1 for N-hexanoyl-L-homoserine lactone (pH 8.3, 37°C, recombinant mutant E101N/R230I); 0.068 mM-1 s-1 for N-hexanoyl-L-homoserine lactone (mutant enzyme E101N/R230I, in 2.5 mM Bicine buffer, pH 8.3, at 37°C); 0.082 mM-1 s-1 for N-hexanoyl-L-homoserine lactone (pH 8.3, 37°C, recombinant mutant E101G/R230C); 0.082 mM-1 s-1 for N-hexanoyl-L-homoserine lactone (mutant enzyme E101G/R230C, in 2.5 mM Bicine buffer, pH 8.3, at 37°C); 0.11 mM-1 s-1 for N-(3-oxooctanoyl)-L-homoserine lactone (mutant enzyme E101V/R230T, in 2.5 mM Bicine buffer, pH 8.3, at 37°C); 0.13 mM-1 s-1 for N-3-oxo-dodecanoyl-L-homoserine lactone (pH 8.3, 37°C, recombinant wild-type enzyme); 0.13 mM-1 s-1 for N-(3-oxododecanoyl)-L-homoserine lactone (wild type enzyme, in 2.5 mM Bicine buffer, pH 8.3, at 37°C); 0.28 mM-1 s-1 for N-3-oxo-octanoyl-L-homoserine lactone (pH 8.3, 37°C, recombinant mutant E101G/R230C); 0.28 mM-1 s-1 for N-(3-oxooctanoyl)-L-homoserine lactone (mutant enzyme E101G/R230C, in 2.5 mM Bicine buffer, pH 8.3, at 37°C); 0.3 mM-1 s-1 for N-decanoyl-L-homoserine lactone (pH 8.3, 37°C, recombinant wild-type enzyme); 0.3 mM-1 s-1 for N-decanoyl-L-homoserine lactone (wild type enzyme, in 2.5 mM Bicine buffer, pH 8.3, at 37°C); 0.43 mM-1 s-1 for N-octanoyl-L-homoserine lactone (pH 8.3, 37°C, recombinant wild-type enzyme); 0.43 mM-1 s-1 for N-octanoyl-L-homoserine lactone (wild type enzyme, in 2.5 mM Bicine buffer, pH 8.3, at 37°C); 0.64 mM-1 s-1 for N-3-oxo-octanoyl-L-homoserine lactone (pH 8.3, 37°C, recombinant mutant E101N/R230I); 0.64 mM-1 s-1 for N-(3-oxooctanoyl)-L-homoserine lactone (mutant enzyme E101N/R230, in 2.5 mM Bicine buffer, pH 8.3, at 37°C); 0.64 mM-1 s-1 for N-(3-oxooctanoyl)-L-homoserine lactone (mutant enzyme E101N/R230I, in 2.5 mM Bicine buffer, pH 8.3, at 37°C); 1.4 mM-1 s-1 for delta-nonalactone (pH 8.3, 37°C, recombinant mutant E101N/R230I); 1.4 mM-1 s-1 for delta-nonalactone (mutant enzyme E101N/R230I, in 2.5 mM Bicine buffer, pH 8.3, at 37°C); 3.2 mM-1 s-1 for N-octanoyl-L-homoserine lactone (pH 8.3, 37°C, recombinant mutant E101G/R230C); 3.2 mM-1 s-1 for N-octanoyl-L-homoserine lactone (mutant enzyme E101G/R230C, in 2.5 mM Bicine buffer, pH 8.3, at 37°C); 3.3 mM-1 s-1 for N-decanoyl-L-homoserine lactone (pH 8.3, 37°C, recombinant mutant E101G/R230C); 3.3 mM-1 s-1 for N-decanoyl-L-homoserine lactone (mutant enzyme E101G/R230C, in 2.5 mM Bicine buffer, pH 8.3, at 37°C)
kcat/KM: 3.7 mM-1 s-1 for N-octanoyl-L-homoserine lactone (pH 8.3, 37°C, recombinant mutant E101N/R230I); 3.7 mM-1 s-1 for N-octanoyl-L-homoserine lactone (mutant enzyme E101N/R230I, in 2.5 mM Bicine buffer, pH 8.3, at 37°C); 3.9 mM-1 s-1 for delta-nonalactone (pH 8.3, 37°C, recombinant mutant E101G/R230C); 3.9 mM-1 s-1 for delta-nonalactone (mutant enzyme E101G/R230C, in 2.5 mM Bicine buffer, pH 8.3, at 37°C); 4.2 mM-1 s-1 for N-3-oxo-dodecanoyl-L-homoserine lactone (pH 8.3, 37°C, recombinant mutant E101G/R230C); 4.2 mM-1 s-1 for N-(3-oxododecanoyl)-L-homoserine lactone (mutant enzyme E101G/R230C, in 2.5 mM Bicine buffer, pH 8.3, at 37°C); 4.3 mM-1 s-1 for gamma-nonalactone (pH 8.3, 37°C, recombinant mutant E101N/R230I); 4.3 mM-1 s-1 for gamma-nonalactone (mutant enzyme E101N/R230I, in 2.5 mM Bicine buffer, pH 8.3, at 37°C); 9.3 mM-1 s-1 for N-3-oxo-dodecanoyl-L-homoserine lactone (pH 8.3, 37°C, recombinant mutant E101N/R230I); 9.3 mM-1 s-1 for N-(3-oxododecanoyl)-L-homoserine lactone (mutant enzyme E101N/R230I, in 2.5 mM Bicine buffer, pH 8.3, at 37°C); 13 mM-1 s-1 for N-decanoyl-L-homoserine lactone (pH 8.3, 37°C, recombinant mutant E101N/R230I); 13 mM-1 s-1 for N-decanoyl-L-homoserine lactone (mutant enzyme E101N/R230I, in 2.5 mM Bicine buffer, pH 8.3, at 37°C); 21 mM-1 s-1 for gamma-nonalactone (pH 8.3, 37°C, recombinant mutant E101G/R230C); 21 mM-1 s-1 for gamma-nonalactone (mutant enzyme E101G/R230C, in 2.5 mM Bicine buffer, pH 8.3, at 37°C); 120 mM-1 s-1 for gamma-nonalactone (pH 8.3, 37°C, recombinant wild-type enzyme); 120 mM-1 s-1 for gamma-nonalactone (wild type enzyme, in 2.5 mM Bicine buffer, pH 8.3, at 37°C); 840 mM-1 s-1 for delta-nonalactone (pH 8.3, 37°C, recombinant wild-type enzyme); 840 mM-1 s-1 for delta-nonalactone (wild type enzyme, in 2.5 mM Bicine buffer, pH 8.3, at 37°C)
Function: evolution (directed evolution of a thermostable quorum-quenching lactonase from the amidohydrolase superfamily); a charge transfer complex involving the beta-cation and Tyr99 within the enzyme active site determines the coloration of the organism. Modulation of the charge transfer complex alters the lactonase activity of the mutant enzymes and is reflected in enzyme coloration changes; physiological function (the enzyme hydrolyze N-acylhomoserine lactones that are involved in virulence pathways of quorum-sensing pathogenic bacteria)
Variants: D266N (inactive); D266N (catalytically inactive mutant); E101G/R230C (the mutant shows increased catalytic efficiency compared to the wild type enzyme); E101G/R230C (the mutant has an increased value of kcat/Km of 72fold toward 3-oxo-N-dodecanoyl-L-homoserine lactone); E101K/R230P (the mutant shows decreased catalytic efficiency toward 3-oxo-N-octanoyl-L-homoserine lactone and no activioty towards 3-oxo-N-hexanoyl-L-homoserine lactone compared to the wild type enzyme); E101N (inactive); E101N/R230I (the mutant has an increased value of kcat/Km of 72fold toward 3-oxo-N-dodecanoyl-L-homoserine lactone); E101N/R230I (the mutant has an 72fold increased kcat/Km value toward 3-oxo-N-dodecanoyl-L-homoserine lactone compared to the wild type enzyme and also exhibits lactonase activity toward N-butyryl-L-homoserine lactone); E101V/R230T (the mutant shows increased catalytic efficiency compared to the wild type enzyme); R230D (inactive)
pH optimum: 8.3 (assay at)
Temperature optimum: 37 °C (assay at)
Thermal stability: 60 °C (the wild type enzyme retains its catalytic activity even after exposure to 60°C for 72 h)
Crystal structure: D266N mutant, sitting drop vapor diffusion method, using 100 mM Tris, pH 7.5, 20% (w/v) PEG 4000, and 1.0 mM ZnCl2; purified mutant D266N in complex with N-butyryl-L-homoserine lactone, sitting-drop vapor diffusion method, equal volumes of 45 mg/ml protein in 100 mM NaCl, 20 mM Tris-HCl, pH 8.0, and 1 mM N-butyryl-L-homoserine lactone, are mixed with precipitation solution containing 100 mM Tris, pH 7.5, 20% w/v PEG 4000, and 1.0 mM ZnCl2, 3 days, 20°C, X-ray diffraction structure determination and analysis at 1.6 A resolution
Cloning: expressed in Escherichia coli BL21(DE3) cells; expression of N-terminally His-tagged wild-type and mutant enzymes in Escherichia coli strain BL21(DE3)
Purification: Ni2+-Sepharose column chromatography and Q-Sepharose column chromatography; recombinant N-terminally His-tagged wild-type and mutant enzymes from Escherichia coli strain BL21(DE3) by nickel affinity chromatography, cleavage of the His-tag by thrombin, followed by anion exchange chromatography, to homogeneity

Bijtenhoorn, P.; Schipper, C.; Hornung, C.; Quitschau, M.; Grond, S.; Weiland, N.; Streit, W. BpiB05, a novel metagenome-derived hydrolase acting on N-acylhomoserine lactones (2011), J. Biotechnol., 155, 86-94.
Organisms: uncultured bacterium
Natural substrates and products: N-3-oxo-octanoyl-L-homoserine lactone + H2O -> N-3-oxo-octanoyl-L-homoserine; N-dodecanoyl-L-homoserine lactone + H2O -> N-dodecanoyl-L-homoserine; N-hexanoyl-L-homoserine lactone + H2O -> N-hexanoyl-L-homoserine; N-octanoyl-L-homoserine lactone + H2O -> N-octanoyl-L-homoserine
Substrates and products: N-3-oxo-octanoyl-L-homoserine lactone + H2O -> N-3-oxo-octanoyl-L-homoserine (the substrate is derived from Agrobacterium tumefaciens KYC6)
Metals and ions: Ca2+ (absolutely required for activity, but inhibitory at higher concentrations, e.g. at 2 mM)
Inhibitors (-): Ca2+ (absolutely required for activity, but inhibitory at higher concentrations, e.g. at 2 mM)
Function: physiological function (the enzyme hydrolyzes N-acyl-homoserine lactones, that play an important role in bacterial cell-cell signaling. BpiB05 shows quorum quenching activities and strongly reduces motility in Pseudomonas aeruginosa, pyocyanin synthesis and biofilm formation in this microbe)
Temperature optimum: 30-37 °C (assay at)
Cloning: metagenomic library construction from soil isolates, expression of His10-tagged BpiB05 in Escherichia coli strain BL21(DE3)
Purification: recombinant His10-tagged BpiB05 from Escherichia coli strain BL21(DE3)

Fan, J.; Qian, G.; Yang, X.; Gu, C.; Kang, Y.; Ma, Y.; Hu, B.; Liu, F. Biocontrol of bacterial soft rot of calla lily by elicitor HarpinXoo and N-acyl homoserine lactonase (AttM) (2011), World J. Microbiol. Biotechnol., 27, 401-410.
Organisms: Agrobacterium tumefaciens
Function: physiological function (the recombinant enzyme is, together with co-expressed HarpinXoo, capable of inducing hypersensitive response in nonhost tobacco and degrading the N-acyl homoserine lactones produced by Pectobacterium carotovorum subsp. carotovorum, respectively, whereas HarpinXoo and AttM proteins do not seem to interfere with the normal growth of this pathogen, which causes the bacterial soft rot in plants)
Cloning: gene attM, expression in Escherichis coli strain JM109 using the strong and constitutive Escherichia coli promoter Plpp in vector plasmid pUC19

Mei, G.Y.; Yan, X.X.; Turak, A.; Luo, Z.Q.; Zhang, L.Q. AidH, an alpha/beta-hydrolase fold family member from an Ochrobactrum sp. strain, is a novel N-acylhomoserine lactonase (2010), Appl. Environ. Microbiol., 76, 4933-4942.
Organisms: Ochrobactrum sp. T63, Ochrobactrum sp. T63 ATCC 49188
Substrates and products: N-acyl-(S)-homoserine lactone + H2O -> N-acyl-(S)-homoserine [Ochrobactrum sp. T63, Ochrobactrum sp. T63 ATCC 49188]
Metals and ions: Mn2+ (the N-acyl-(S)-homoserine lactone-inactivating activity of the enzyme requires Mn2+) [Ochrobactrum sp. T63]; not affected by Ca2+, Mg2+, Cu2+, Fe2+, Zn2+ [Ochrobactrum sp. T63]
Function: physiological function (the enzyme significantly reduces biofilm formation by Pseudomonas fluorescens strain 2P24 and the pathogenicity of Pectobacterium carotovorum indicating that this enzyme is able to effectively quench quorum-sensing-dependent functions in these bacteria by degrading N-acyl-(S)-homoserine lactones) [Ochrobactrum sp. T63]
Variants: E219T (the mutant is active at wild type levels) [Ochrobactrum sp. T63]; G100V (inactive) [Ochrobactrum sp. T63]; G104V (inactive) [Ochrobactrum sp. T63]; H248S (inactive) [Ochrobactrum sp. T63]; S102V (inactive) [Ochrobactrum sp. T63]

Thomas, P.W.; Fast, W. Heterologous overexpression, purification, and in vitro characterization of AHL lactonases (2011), Methods Mol. Biol., 692, 275-290.
Organisms: Bacillus thuringiensis
Substrates and products: N-(3-oxooctanoyl)-L-homoserine lactone + H2O -> N-(3-oxooctanoyl)-L-homoserine; N-hexanoyl-L-homoserine lactone + H2O -> N-hexanoyl-L-homoserine
KM: 0.18 mM for N-hexanoyl-L-homoserine lactone (Mn2+-form of AHL lactonase, at pH 7.4 and at 28°C); 0.24 mM for N-hexanoyl-L-homoserine lactone (Cd2+-form of AHL lactonase, at pH 7.4 and at 28°C); 0.36 mM for N-hexanoyl-L-homoserine lactone (Co2+-form of AHL lactonase, at pH 7.4 and at 28°C); 5.6 mM for N-hexanoyl-L-homoserine lactone (Zn2+-form of AHL lactonase, at pH 7.4 and at 28°C)
kcat: 91 s-1 for N-hexanoyl-L-homoserine lactone (Zn2+-form of AHL lactonase, at pH 7.4 and at 28°C); 330 s-1 for N-hexanoyl-L-homoserine lactone (Mn2+-form of AHL lactonase, at pH 7.4 and at 28°C); 480 s-1 for N-hexanoyl-L-homoserine lactone (Cd2+-form of AHL lactonase, at pH 7.4 and at 28°C); 510 s-1 for N-hexanoyl-L-homoserine lactone (Co2+-form of AHL lactonase, at pH 7.4 and at 28°C)
kcat/KM: 16 mM-1 s-1 for N-hexanoyl-L-homoserine lactone (Zn2+-form of AHL lactonase, at pH 7.4 and at 28°C); 1400 mM-1 s-1 for N-hexanoyl-L-homoserine lactone (Co2+-form of AHL lactonase, at pH 7.4 and at 28°C); 1800 mM-1 s-1 for N-hexanoyl-L-homoserine lactone (Mn2+-form of AHL lactonase, at pH 7.4 and at 28°C); 2000 mM-1 s-1 for N-hexanoyl-L-homoserine lactone (Cd2+-form of AHL lactonase, at pH 7.4 and at 28°C)
Cloning: expressed in Escherichia coli BL21(DE3) cells
Purification: amylose-agarose resin column chromatography and DEAE-Sepharose column chromatography

Chen, R.; Zhou, Z.; Cao, Y.; Bai, Y.; Yao, B. High yield expression of an AHL-lactonase from Bacillus sp. B546 in Pichia pastoris and its application to reduce Aeromonas hydrophila mortality in aquaculture (2010), Microb. Cell Fact., 9, 39.
Organisms: Bacillus thuringiensis serovar kyushuensis, Bacillus thuringiensis serovar kyushuensis B546
Substrates and products: N-(3-oxohexanoyl)-L-homoserine lactone + H2O -> L-homoserine lactone + 3-oxohexanoate [Bacillus thuringiensis serovar kyushuensis, Bacillus thuringiensis serovar kyushuensis B546]; N-(3-oxooctanoyl)-L-homoserine lactone + H2O -> L-homoserine lactone + 3-oxooctanoate [Bacillus thuringiensis serovar kyushuensis]; N-decanoyl-L-homoserine lactone + H2O -> L-homoserine lactone + decanoate (best substrate) [Bacillus thuringiensis serovar kyushuensis, Bacillus thuringiensis serovar kyushuensis B546]; N-dodecanoyl-L-homoserine lactone + H2O -> L-homoserine lactone + dodecanoate [Bacillus thuringiensis serovar kyushuensis, Bacillus thuringiensis serovar kyushuensis B546]; N-hexanoyl-L-homoserine lactone + H2O -> L-homoserine lactone + hexanoate [Bacillus thuringiensis serovar kyushuensis, Bacillus thuringiensis serovar kyushuensis B546]; N-octanoyl-L-homoserine lactone + H2O -> L-homoserine lactone + octanoate (worst substrate) [Bacillus thuringiensis serovar kyushuensis, Bacillus thuringiensis serovar kyushuensis B546]
Metals and ions: Ca2+ (117.5% activity at 10 mM) [Bacillus thuringiensis serovar kyushuensis]; Fe3+ (104.8% activity at 1 mM) [Bacillus thuringiensis serovar kyushuensis]; K+ (109.3% activity at 10 mM) [Bacillus thuringiensis serovar kyushuensis]; Li+ (115.4% activity at 1 mM) [Bacillus thuringiensis serovar kyushuensis]; Mg2+ (108.4% activity at 10 mM) [Bacillus thuringiensis serovar kyushuensis]; Mn2+ (108.4% activity at 10 mM) [Bacillus thuringiensis serovar kyushuensis]; Na+ (109.5% activity at 1 mM) [Bacillus thuringiensis serovar kyushuensis]; Ni2+ (103.4% activity at 1 mM) [Bacillus thuringiensis serovar kyushuensis]; Pb2+ (108.6% activity at 1 mM) [Bacillus thuringiensis serovar kyushuensis]; Zn2+ (109.5% activity at 10 mM) [Bacillus thuringiensis serovar kyushuensis]
Activators (+): 2-mercaptoethanol (112.2% activity at 1 mM) [Bacillus thuringiensis serovar kyushuensis]; EDTA (103.6% activity at 10 mM) [Bacillus thuringiensis serovar kyushuensis]
Inhibitors (-): Ag+ (complete inhibition at 1 mM) [Bacillus thuringiensis serovar kyushuensis]; Cr3+ (29.1% residual activity at 1 mM) [Bacillus thuringiensis serovar kyushuensis]; Cu2+ (68.5% residual activity at 1 mM) [Bacillus thuringiensis serovar kyushuensis]; Hg2+ (complete inhibition at 1 mM) [Bacillus thuringiensis serovar kyushuensis]; Li+ (65.8% residual activity at 10 mM) [Bacillus thuringiensis serovar kyushuensis]; Pb2+ (87.5% residual activity at 10 mM) [Bacillus thuringiensis serovar kyushuensis]; SDS (complete inhibition at 10 mM) [Bacillus thuringiensis serovar kyushuensis]
Specific activity: 2.995 µmol/min/mg (purified enzyme, using N-(3-oxooctanoyl)-L-homoserine lactone as the substrate, at pH 8.0 and 25°C) [Bacillus thuringiensis serovar kyushuensis]
Post-translational modification: glycoprotein [Bacillus thuringiensis serovar kyushuensis]
Subunits: x * 28140, calculated from amino acid sequence [Bacillus thuringiensis serovar kyushuensis]; x * 31500, deglycosylated enzyme, based on SDS-PAGE [Bacillus thuringiensis serovar kyushuensis]; x * 33600, glycosylated enzyme, based on SDS-PAGE [Bacillus thuringiensis serovar kyushuensis]
Molecular weight: 28140 Da (x * 28140, calculated from amino acid sequence) [Bacillus thuringiensis serovar kyushuensis]; 31500 Da (x * 31500, deglycosylated enzyme, based on SDS-PAGE) [Bacillus thuringiensis serovar kyushuensis]; 33600 Da (x * 33600, glycosylated enzyme, based on SDS-PAGE) [Bacillus thuringiensis serovar kyushuensis]
pH optimum: 8 [Bacillus thuringiensis serovar kyushuensis]
pH range: 6.5-8.9 (more than 73% of the maximum activity at pH 6.5-8.9) [Bacillus thuringiensis serovar kyushuensis]
Temperature optimum: 20 °C [Bacillus thuringiensis serovar kyushuensis]
Temperature range: 35 °C (at 0°C and 20-35°C, the enzyme maintains more than 60% of the highest activity at 20°C) [Bacillus thuringiensis serovar kyushuensis]
pH stability: 6-12 (the enzyme is stable at pH 6.0-12.0, retaining more than 70% activity after pre-incubation at 37°C for 1 h) [Bacillus thuringiensis serovar kyushuensis]
Thermal stability: 70 °C (recombinant enzyme retains more than 80% of the initial activity after preincubation at 70°C for 30 min) [Bacillus thuringiensis serovar kyushuensis]
Stability: after incubation with trypsin, subtilisin A, collagenase and proleather at 37°C for 30 or 60 min, the enzyme maintains or enhances its enzymatic activity [Bacillus thuringiensis serovar kyushuensis]
Storage: 0°C, purified enzyme, 3 months, 1.6% loss of activity [Bacillus thuringiensis serovar kyushuensis]
Cloning: expressed in Pichia pastoris strain GS115 [Bacillus thuringiensis serovar kyushuensis]
Purification: ammonium sulfate precipitation and anion exchange chromatography [Bacillus thuringiensis serovar kyushuensis]

Ng, F.S.; Wright, D.M.; Seah, S.Y. Characterization of a phosphotriesterase-like lactonase from Sulfolobus solfataricus and its immobilization for disruption of quorum sensing (2010), Appl. Environ. Microbiol., 77, 1181-1186.
Organisms: Saccharolobus solfataricus, Saccharolobus solfataricus P2
Substrates and products: N-(3-oxodecanoyl)-L-homoserine lactone + H2O -> N-(3-oxodecanoyl)-L-homoserine (the enzyme has a preference for N-acyl homoserine lactones with acyl chain lengths of at least 8 carbon atoms) [Saccharolobus solfataricus, Saccharolobus solfataricus P2]; N-(3-oxododecanoyl)-L-homoserine lactone + H2O -> N-(3-oxododecanoyl)-L-homoserine (the enzyme has a preference for N-acyl homoserine lactones with acyl chain lengths of at least 8 carbon atoms) [Saccharolobus solfataricus, Saccharolobus solfataricus P2]; N-(3-oxohexanoyl)-L-homoserine lactone + H2O -> N-(3-oxohexanoyl)-L-homoserine (the enzyme has a preference for N-acyl homoserine lactones with acyl chain lengths of at least 8 carbon atoms) [Saccharolobus solfataricus, Saccharolobus solfataricus P2]; N-(3-oxooctanoyl)-L-homoserine lactone + H2O -> N-(3-oxooctanoyl)-L-homoserine (the enzyme has a preference for N-acyl homoserine lactones with acyl chain lengths of at least 8 carbon atoms) [Saccharolobus solfataricus, Saccharolobus solfataricus P2]
Metals and ions: Co2+ (2.2 Co2+ per active site in the enzyme that is purified from recombinant Pseudomonas putida) [Saccharolobus solfataricus]
KM: 0.05 mM for N-(3-oxodecanoyl)-L-homoserine lactone (pH 8.0, 25°C) [Saccharolobus solfataricus]; 0.16 mM for N-(3-oxooctanoyl)-L-homoserine lactone (pH 8.0, 25°C) [Saccharolobus solfataricus]; 0.17 mM for N-(3-oxododecanoyl)-L-homoserine lactone (pH 8.0, 25°C) [Saccharolobus solfataricus]; 5.6 mM for N-(3-oxohexanoyl)-L-homoserine lactone (pH 8.0, 25°C) [Saccharolobus solfataricus]
kcat: 0.52 s-1 for N-(3-oxohexanoyl)-L-homoserine lactone (pH 8.0, 25°C) [Saccharolobus solfataricus]; 0.95 s-1 for N-(3-oxododecanoyl)-L-homoserine lactone (pH 8.0, 25°C) [Saccharolobus solfataricus]; 1 s-1 for N-(3-oxooctanoyl)-L-homoserine lactone (pH 8.0, 25°C) [Saccharolobus solfataricus]; 1.5 s-1 for N-(3-oxodecanoyl)-L-homoserine lactone (pH 8.0, 25°C) [Saccharolobus solfataricus]
kcat/KM: 0.093 mM-1 s-1 for N-(3-oxohexanoyl)-L-homoserine lactone (pH 8.0, 25°C) [Saccharolobus solfataricus]; 5.5 mM-1 s-1 for N-(3-oxododecanoyl)-L-homoserine lactone (pH 8.0, 25°C) [Saccharolobus solfataricus]; 6.6 mM-1 s-1 for N-(3-oxooctanoyl)-L-homoserine lactone (pH 8.0, 25°C) [Saccharolobus solfataricus]; 290 mM-1 s-1 for N-(3-oxodecanoyl)-L-homoserine lactone (pH 8.0, 25°C) [Saccharolobus solfataricus]
Subunits: x * 34000, SDS-PAGE [Saccharolobus solfataricus]
Molecular weight: 34000 Da (x * 34000, SDS-PAGE) [Saccharolobus solfataricus]
Stability: when the enzyme is immobilized on nanoalumina membranes 25% of the activity is retained upon immobilization [Saccharolobus solfataricus]
Cloning: overexpressed in Pseudomonas putida KT2440 [Saccharolobus solfataricus]

Sirotkina, M.; Efremenko, E.N. Rhodococcus lactonase with organophosphate hydrolase (OPH) activity and His6-tagged OPH with lactonase activity: evolutionary proximity of the enzymes and new possibilities in their application (2014), Appl. Microbiol. Biotechnol., 98, 2647-2656.
Organisms: Brevundimonas diminuta, Rhodococcus erythropolis, Rhodococcus erythropolis AC-1514D, Rhodococcus ruber, Rhodococcus ruber AC-1513D
Substrates and products: L-homoserine lactone + H2O -> L-homoserine [Rhodococcus erythropolis, Rhodococcus ruber, Brevundimonas diminuta]; enzyme additionally displays organophosphate hydrolase activity, EC 3.1.8.1 [Rhodococcus erythropolis, Rhodococcus ruber, Brevundimonas diminuta]; N-(3-oxodecyl)-L-homoserine lactone + H2O -> N-(3-oxodecyl)-L-homoserine [Rhodococcus erythropolis, Rhodococcus ruber, Brevundimonas diminuta]; N-(3-oxododecyl)-L-homoserine lactone + H2O -> N-(3-oxododecyl)-L-homoserine [Rhodococcus erythropolis, Rhodococcus ruber, Brevundimonas diminuta]; N-(3-oxooctyl)-L-homoserine lactone + H2O -> N-(3-oxooctyl)-L-homoserine [Rhodococcus erythropolis, Rhodococcus ruber, Brevundimonas diminuta]; N-butyryl-DL-homoserine lactone + H2O -> N-butyryl-DL-homoserine [Rhodococcus erythropolis, Rhodococcus ruber, Brevundimonas diminuta]; N-hexyl-L-homoserine lactone + H2O -> N-hexyl-L-homoserine [Rhodococcus erythropolis, Rhodococcus ruber, Brevundimonas diminuta]
KM: 0.101 mM for N-(3-oxododecyl)-L-homoserine lactone (pH 8.2, 25°C) [Brevundimonas diminuta]; 0.184 mM for N-(3-oxodecyl)-L-homoserine lactone (pH 8.2, 25°C) [Brevundimonas diminuta]; 0.306 mM for L-homoserine lactone (pH 8.2, 25°C) [Brevundimonas diminuta]; 0.412 mM for N-butyryl-DL-homoserine lactone (pH 8.2, 25°C) [Brevundimonas diminuta]; 0.526 mM for N-hexyl-L-homoserine lactone (pH 8.2, 25°C) [Brevundimonas diminuta]; 0.608 mM for N-(3-oxooctyl)-L-homoserine lactone (pH 8.2, 25°C) [Brevundimonas diminuta]
kcat: 1.83 s-1 for N-(3-oxododecyl)-L-homoserine lactone (pH 8.2, 25°C) [Brevundimonas diminuta]; 2.62 s-1 for N-butyryl-DL-homoserine lactone (pH 8.2, 25°C) [Brevundimonas diminuta]; 2.67 s-1 for N-(3-oxodecyl)-L-homoserine lactone (pH 8.2, 25°C) [Brevundimonas diminuta]; 3.17 s-1 for N-hexyl-L-homoserine lactone (pH 8.2, 25°C) [Brevundimonas diminuta]; 4.66 s-1 for N-(3-oxooctyl)-L-homoserine lactone (pH 8.2, 25°C) [Brevundimonas diminuta]; 4.69 s-1 for L-homoserine lactone (pH 8.2, 25°C) [Brevundimonas diminuta]
kcat/KM: 6.35 mM-1 s-1 for N-butyryl-DL-homoserine lactone (pH 8.2, 25°C) [Brevundimonas diminuta]; 6.35 mM-1 s-1 for N-hexyl-L-homoserine lactone (pH 8.2, 25°C) [Brevundimonas diminuta]; 7.66 mM-1 s-1 for N-(3-oxooctyl)-L-homoserine lactone (pH 8.2, 25°C) [Brevundimonas diminuta]; 14.5 mM-1 s-1 for N-(3-oxodecyl)-L-homoserine lactone (pH 8.2, 25°C) [Brevundimonas diminuta]; 15.3 mM-1 s-1 for L-homoserine lactone (pH 8.2, 25°C) [Brevundimonas diminuta]; 18.1 mM-1 s-1 for N-(3-oxododecyl)-L-homoserine lactone (pH 8.2, 25°C) [Brevundimonas diminuta]

Hiblot, J.; Bzdrenga, J.; Champion, C.; Chabriere, E.; Elias, M. Crystal structure of VmoLac, a tentative quorum quenching lactonase from the extremophilic crenarchaeon Vulcanisaeta moutnovskia (2015), Sci. Rep., 5, 8372.
Organisms: Vulcanisaeta moutnovskia
Natural substrates and products: an N-acyl-L-homoserine lactone + H2O -> an N-acyl-L-homoserine; homo-L-cysteine thiolactone + H2O -> homo-L-cysteine
Substrates and products: (R)-gamma-caprolactone + H2O -> 4-hydroxycaproate; (S)-gamma-caprolactone + H2O -> caproate; dodecanoic-delta-lactone + H2O -> 5-hydroxydodecanoate; dodecanoic-gamma-lactone + H2O -> dodecanoate; epsilon-caprolactone + H2O -> 6-hydroxycaproate; gamma-heptanolide + H2O -> ?; heptanoic-gamma-lactone + H2O -> 4-hydroxyheptanoate; the enzyme is also active on diethyl-paraoxon, dimethyl-paraoxon, diethyl-parathion, dimethyl-parathion, and malathion. The lactone ring hydrolysis is followed by acidification of the medium for which Cresol purple serves as pH indicator. No or poor activity is detected against phenylacetate, dihydrocoumarin, 4-nitrophenyl acetate, 4-nitrophenyl decanoate, and AHLs with short aliphatic substituents (4 to 6 carbon atoms), e.g. N-hexanoyl-DL-homoserine lactone, N-butanoyl-DL-homoserine lactone, and N-3-oxo-hexanoyl-DL-homoserine lactone. AHLs with longer substituents are better substrates for VmoLac, including C8 and C10-AHLs. Oxo-lactones are the best substrates for VmoLac. gamma-caprolactone and gamma-heptalactone are degraded with approximately the same catalytic efficiencies, and oxo-lactones with long aliphatic chains such as nonanoic-gamma-lactone and undecanoic-delta-lactone, are hydrolyzed with high catalytic efficiencies; N-3-oxo-decanoyl-DL-homoserine lactone + H2O -> N-3-oxo-decanoyl-DL-homoserine; N-3-oxo-octanoyl-DL-homoserine lactone + H2O -> N-3-oxo-octanoyl-DL-homoserine; N-octanoyl-DL-homoserine lactone + H2O -> N-octanoyl-DL-homoserine; nonanoic-delta-lactone + H2O -> 5-hydroxynonanoate; nonanoic-delta-lactone + H2O -> 5-hydroxynonanoic acid; nonanoic-gamma-lactone + H2O -> 4-hydroxynonanoate (best substrate); nonanoic-gamma-lactone + H2O -> 4-hydroxynonanoic acid (best substrate); rac-gamma-caprolactone + H2O -> 4-hydroxycaproate; undecanoic-delta-lactone + H2O -> 5-hydroxyundecanoate; undecanoic-gamma-lactone + H2O -> 4-hydroxyundecanoate
Metals and ions: Co2+ (required, VmoLac is a bi-cobalt metalloenzyme. The two metal cations are coordinated by four histidines, His23, His25, His171, and His200, an aspartic acid Asp257, and a carboxylated lysine residue Lys238); the enzyme contains a bi-metallic active site that is coordinated by four histidines, an aspartic acid and a carboxylated lysine. The bi-metallic center acts as a Lewis acid and activates a bridging, putatively catalytic, water molecule into a hydroxide anion, which subsequently serves as a nucleophile for the organophosphorous compounds or lactone hydrolysis
KM: gamma- and delta-dodecanoic lactone substrates have an allosteric profile of hydrolysis; 0.0021 mM for dodecanoic-gamma-lactone (pH 8.0, 25°C, recombinant enzyme); 0.047 mM for nonanoic-gamma-lactone (pH 8.0, 25°C, recombinant enzyme); 0.105 mM for undecanoic-delta-lactone (pH 8.0, 25°C, recombinant enzyme); 0.12 mM for undecanoic-gamma-lactone (pH 8.0, 25°C, recombinant enzyme); 0.186 mM for N-3-oxo-octanoyl-DL-homoserine lactone (pH 8.0, 25°C, recombinant enzyme); 0.231 mM for N-3-oxo-decanoyl-DL-homoserine lactone (pH 8.0, 25°C, recombinant enzyme); 0.262 mM for N-octanoyl-DL-homoserine lactone (pH 8.0, 25°C, recombinant enzyme); 0.55 mM for (R)-gamma-caprolactone (pH 8.0, 25°C, recombinant enzyme); 0.75 mM for (S)-gamma-caprolactone (pH 8.0, 25°C, recombinant enzyme); 0.839 mM for dodecanoic-delta-lactone (pH 8.0, 25°C, recombinant enzyme); 0.872 mM for heptanoic-gamma-lactone (pH 8.0, 25°C, recombinant enzyme); 1.22 mM for nonanoic-delta-lactone (pH 8.0, 25°C, recombinant enzyme); 3.709 mM for rac-gamma-caprolactone (pH 8.0, 25°C, recombinant enzyme)
kcat: 0.16 s-1 for dodecanoic-gamma-lactone (pH 8.0, 25°C, recombinant enzyme); 0.35 s-1 for N-3-oxo-octanoyl-DL-homoserine lactone (pH 8.0, 25°C, recombinant enzyme); 0.47 s-1 for N-3-oxo-decanoyl-DL-homoserine lactone (pH 8.0, 25°C, recombinant enzyme); 0.59 s-1 for N-octanoyl-DL-homoserine lactone (pH 8.0, 25°C, recombinant enzyme); 1.89 s-1 for (S)-gamma-caprolactone (pH 8.0, 25°C, recombinant enzyme); 3.04 s-1 for (R)-gamma-caprolactone (pH 8.0, 25°C, recombinant enzyme); 8.86 s-1 for undecanoic-gamma-lactone (pH 8.0, 25°C, recombinant enzyme); 27.25 s-1 for heptanoic-gamma-lactone (pH 8.0, 25°C, recombinant enzyme); 28.08 s-1 for dodecanoic-delta-lactone (pH 8.0, 25°C, recombinant enzyme); 44.49 s-1 for nonanoic-gamma-lactone (pH 8.0, 25°C, recombinant enzyme); 60.78 s-1 for undecanoic-delta-lactone (pH 8.0, 25°C, recombinant enzyme); 88.91 s-1 for nonanoic-delta-lactone (pH 8.0, 25°C, recombinant enzyme); 112.3 s-1 for rac-gamma-caprolactone (pH 8.0, 25°C, recombinant enzyme)
Function: evolution (the enzyme belongs to the phosphotriesterase-like lactonases (PLLs) family of enzyme. Phosphotriesterase-like lactonases (PLLs) compose a class of lactonases that has long been mistaken for the organophosphorus-degrading enzymes phosphotriesterases (PTEs, EC 3.1.8.1). Several PLLs have initially been isolated and characterized by virtue of their organophosphorous insecticide degrading abilities. PLLs belong to the amidohydrolase superfamily and exhibit a (beta/alpha)8 topology containing a bi-metallic active site that is coordinated by four histidines, an aspartic acid and a carboxylated lysine. PTEs and PLLs mainly differ by the size and conformations of the active site loops 7 and 8 that mediate substrate specificity); the active site loops 7 and 8 mediate the substrate specificity. VmoLac possesses a bi-cobalt active site. Active site structure and structure comparisons, overview
Subunits: VmoLac is roughly globular and exhibits a (beta/alpha)8 barrel topology
pH optimum: 8.3 (assay at)
Temperature optimum: 40 °C (assay at)

Enzyme: EC 3.1.1.81: quorum-quenching N-acyl-homoserine lactonase.
Chow 2010, Names used: GKL; the enzyme belongs to the phosphotriesterase-like lactonase group of enzymes within the amidohydrolase superfamily; N-acylhomoserine lactonase; quorum-quenching lactonase
Bijtenhoorn 2011, Protein: bpiB05 (B2BKC0)
Bijtenhoorn 2011, Names used: BpiB05
Fan 2011, Protein: gene attM
Fan 2011, Names used: AttM; N-acyl homoserine lactonase
Mei 2010, Protein: aidH (D2J2T6) [Ochrobactrum sp. T63, Ochrobactrum sp. T63 ATCC 49188]
Mei 2010, Names used: AHL-lactonase [Ochrobactrum sp. T63]; AidH [Ochrobactrum sp. T63]; N-acylhomoserine lactonase [Ochrobactrum sp. T63]
Thomas 2011, Names used: AHL lactonase; AiiA; N-acyl-L-homoserine lactone lactonase
Chen 2010, Protein: D8VDY4 [Bacillus thuringiensis serovar kyushuensis, Bacillus thuringiensis serovar kyushuensis B546]
Chen 2010, Names used: AHL-lactonase [Bacillus thuringiensis serovar kyushuensis]; AiiA [Bacillus thuringiensis serovar kyushuensis]
Ng 2010, Protein: php (Q97VT7) [Saccharolobus solfataricus, Saccharolobus solfataricus P2]
Ng 2010, Names used: N-acyl homoserine lactonase [Saccharolobus solfataricus]; SSO2522 (locus name) [Saccharolobus solfataricus]; SsoPox (bifunctional enzyme with organophosphate hydrolase and N-acyl homoserine lactonase activities) [Saccharolobus solfataricus]
Sirotkina 2014, Names used: OPH [Brevundimonas diminuta]
Hiblot 2015a, Protein: VMUT_2255 (F0QXN6) (a hyperthermophilic crenarchaeon)